Receptor Activity-Modifying Protein (RAMP)
Organism: Homo sapiens
Source: TCDB, family

Members (3):
- RAMP1, RAMP2, RAMP3